MNXR165177: reaction in the MetaNetX namespace

Reaction: UDP (MNXM1102128) + H(+) (MNXM1) + purpurea glycoside A (MNXM819581) = digitoxin (MNXM1105847) + UDP-alpha-D-glucose (MNXM1364019)
Mass and charge balanced.
Compounds:
- UDP (MNXM1102128; chebi:58223), C9H11N2O12P2, charge -3, SMILES O=C1C=CN([C@@H]2O[C@H](COP(=O)([O-])OP(=O)([O-])[O-])[C@@H](O)[C@H]2O)C(=O)N1
- H(+) (MNXM1; mnx:PROTON), H, charge 1, SMILES [H+]
- purpurea glycoside A (MNXM819581; metacycM:CPD-22610), C47H74O18, charge 0, SMILES C[C@H]1O[C@@H](O[C@H]2CC[C@@]3(C)[C@H](CC[C@@H]4[C@@H]3CC[C@]3(C)[C@@H](C5=CC(=O)OC5)CC[C@]43O)C2)C[C@H](O)[C@@H]1O[C@H]1C[C@H](O)[C@H](O[C@H]2C[C@H](O)[C@H](O[C@@H]3O[C@H](CO)[C@@H](O)[C@H](O)[C@H]3O)[C@@H](C)O2)[C@@H](C)O1
- digitoxin (MNXM1105847; chebi:28544), C41H64O13, charge 0, SMILES C[C@H]1O[C@@H](O[C@H]2[C@@H](O)C[C@H](O[C@H]3[C@@H](O)C[C@H](O[C@H]4CC[C@@]5(C)[C@H](CC[C@@H]6[C@@H]5CC[C@]5(C)[C@@H](C7=CC(=O)OC7)CC[C@]65O)C4)O[C@@H]3C)O[C@@H]2C)C[C@H](O)[C@@H]1O
- UDP-alpha-D-glucose (MNXM1364019; chebi:58885), C15H22N2O17P2, charge -2, SMILES O=C1C=CN([C@@H]2O[C@H](COP(=O)([O-])OP(=O)([O-])O[C@H]3O[C@H](CO)[C@@H](O)[C@H](O)[C@H]3O)[C@@H](O)[C@H]2O)C(=O)N1
EC numbers: 2.4.1.M56

The same reaction in each source database:
- MetaCyc RXN-20968: UDP-alpha-D-glucose + digitoxin => purpurea glycoside A + UDP + H+
